MNXR164735: reaction in the MetaNetX namespace

Reaction: 3-amino-5-hydroxybenzoyl-[acyl-carrier protein] + UDP-alpha-D-glucosamine = UDP + H(+) + N-glucosaminyl-3-amino-5-hydroxybenzoyl-[acyl-carrier protein]
Mass and charge balanced.
EC numbers: 2.4.1

The same reaction in each source database:
- MetaCyc RXN-20316: UDP-alpha-D-glucosamine + 3-amino-5-hydroxybenzoyl-[acyl-carrier protein] => N-glucosaminyl-3-amino-5-hydroxybenzoyl-[acyl-carrier protein] + UDP + H+
